# N-carbamoyl-D-amino-acid hydrolase
EC 3.5.1.77
Class: Hydrolases > Acting on carbon-nitrogen bonds, other than peptide bonds > In linear amides
Systematic name: N-carbamoyl-D-amino-acid amidohydrolase
Also called: D-N-carbamoylase; N-carbamoylase (ambiguous); N-carbamoyl-D-amino acid hydrolase

Reaction:
- an N-carbamoyl-D-amino acid + H2O = a D-amino acid + NH3 + CO2

Reactions in KEGG:
- N-Carbamoyl-D-amino acid + H2O <=> D-Amino acid + Ammonia + CO2 (R02190)

Substrates:
- N-carbamoyl-D-amino acid; H2O

Products:
- D-amino acid; NH3; CO2

Comment:
- This enzyme, along with EC 3.5.1.87 (N-carbamoyl-L-amino-acid hydrolase), EC 5.1.99.5 (hydantoin racemase) and hydantoinase, forms part of the reaction cascade known as the "hydantoinase process", which allows the total conversion of D,L-5-monosubstituted hydantoins into optically pure D- or L-amino acids [2]. It has strict stereospecificity for N-carbamoyl-D-amino acids and does not act upon the corresponding L-amino acids or on the N-formyl amino acids, N-carbamoyl-sarcosine, -citrulline, -allantoin and -ureidopropanoate, which are substrates for other amidohydrolases.

Orthologs:
- N-carbamoyl-D-amino-acid hydrolase (K01459)

History:
- EC 3.5.1.77 created 1999, modified 2008

References:
- Ogawa J et al. N-carbamoyl-D-amino acid amidohydrolase from Comamonas sp. E222c purification and characterization. Eur J Biochem 212:685-91 (1993) PMID:8462543
- Altenbuchner J et al. Hydantoinases and related enzymes as biocatalysts for the synthesis of unnatural chiral amino acids. Curr Opin Biotechnol 12:559-63 (2001) PMID:11849938
